PhoQP Two-Component Signal Transduction System, magnesium-dependent

Organism: Escherichia coli K-12 MG1655
Source: EcoCyc 27.1

Identifier: PWY0-1458
Synonyms: PhoQP system
Pathway class: Signal transduction pathways
Evidence: experimental
References: PMID 1530848, 20041203, 12813061, 17468243, 17909183, 18987315, 23990799, 19702577, 33395414, 34591012, 36533918, 10464230, 15522865

Summary:
In E. coli K-12 the PhoQP two component system responds to Mg2+ limitation and may play a role in survival in Mg2+ limiting environments. PhoQ is a membrane associated bifunctional histidine kinase which controls the phosphorylation status of its cognate response regulator - the transcription factor, PhoP - in response to environmental Mg2+. The PhoP regulon is large; phosphorylated PhoP regulates transcription of genes with functions in magnesium transport, acid resistance and lipopolysaccharide modification [PMID 10464230, 12813061, 15703297].

The PhoQP system exhibits partial adaption to major shifts in extracellular Mg2+ levels; the expression of PhoP dependent genes increases rapidly upon Mg2+ limitation but then decreases to an intermediate steady-state level. Partial adaption is mediated by an MgrB dependent negative feedback loop [PMID 20041203, 27447896]. 

PhoQP regulates expression of the small membrane protein MgtS [PMID 28512220] and the small regulatory RNA MgrR [PMID 19889087]. Under Mg2+ limiting conditions this regulation serves to increase intracellular magnesium levels [PMID 30276893].

The PhoQP two component system responds to the redox state of the periplasm whereby a decrease in oxidising activity (as seen in dsbA or dsbB mutants for example) results in the increased expression of PhoP regulated genes [PMID 22267510]. Strong activation of the PhoQP system, which occurs for example, in response to antimicrobial peptides or through expression of a phosphatase deficient PhoQ (but not in response to low magnesium levels), induces expression of QueE and results in a filamenting phenotype [PMID 27471053].

The PhoQP system is activated by osmotic upshift (independently of Mg2+levels); PhoQP activation accelerates the resumption of growth at high osmolarity (600 mMNaCl); PhoQP responds to both ionic and non-ionic osmolytes; the PhoQP system exhibits strong adaption to osmotic upshift mediated in part, by MgrB-dependent negative feedback [PMID 29183977]. 

PhoQP is connected to the EvgSA two-component system via the small membrane protein, SafA. A SafA mediated signal transduction cascade from EvgSA to PhoQP results in increased exponential phase RpoS levels and contributes to acid resistance in E. coli K-12 [PMID 15126461, 17998538, 21193607].

PhoQP has been widely studied in Salmonella enterica serovar typhimurium where it controls several virulence properties (reviewed in [PMID 18792679]). PhoP and PhoQ from E. coli and S. typhimurium are 93% and 86% identical respectively [PMID 1729240], however comparison of the phoPQ regulons from E. coli K-12 and S. typhimurium reveals a limited overlap [PMID 15883881].

Review: [PMID 11222580]

Reactions in order:
1. DNA-binding transcriptional dual regulator PhoP [cytosol] + PhoQ-N-phospho-L-histidine [inner membrane] <=> DNA-binding transcriptional dual regulator PhoP-phosphorylated [cytosol] + bifunctional sensor histidine kinase PhoQ [inner membrane (sensu Actinobacteria)] (PHOP-RXN)
   no enzyme is linked to this step in the database
2. bifunctional sensor histidine kinase PhoQ [membrane] + ATP [in] => PhoQ-N-phospho-L-histidine [membrane] + ADP [in] (EC 2.7.13.3; PHOQ-RXN; location: inner membrane (sensu Gram-negative Bacteria))
   no enzyme is linked to this step in the database

Genes (2): phoP, phoQ
